ACSL3 (Homo sapiens): relations recorded in HumanCyc
These relations were computed from reaction records, so a cited paper may support only one of the underlying steps.

ACSL3 catalyses a step that follows the step catalysed by AANAT [PMID 1531127, 8661026, 10548543, 10722724, 11889465, 12525535 and 6 more]; ABHD5; ACAA1 [PMID 7649996, 7775433, 7923814, 8584017, 9568246, 9784915 and 11 more]; ACAT1 [PMID 676035, 8584017, 9784915, 10479480, 10675551, 11707336 and 1 more]; ACAT2 [PMID 1531127, 7911016, 8584017, 9380443, 9784915, 10479480 and 14 more]; ACOT1 [PMID 10548543, 11696000, 11889465, 12525535, 15638818, 16423998 and 14 more]; ACOT12 [PMID 238571, 1531127, 2901103, 6109001, 10548543, 10843999 and 23 more]; ACOT2 [PMID 9153233, 9784915, 10092594, 10479480, 10578051, 10675551 and 10 more]; ACOT4 [PMID 9153233, 9784915, 10092594, 10479480, 10578051, 10675551 and 12 more]; ACOT7 [PMID 9153233, 9784915, 10092594, 10479480, 10548543, 10578051 and 27 more]; ACOT8 [PMID 1121274, 3746130, 6378901, 9153233, 9784915, 10092594 and 16 more]; ACOT9; AGPAT1 [PMID 838734, 1531127, 9212163, 9461603, 10548543, 11889465 and 15 more]; AGPAT2 [PMID 1531127, 9212163, 9461603, 10548543, 11889465, 12525535 and 14 more]; AGPAT3 [PMID 9212163, 9461603, 10548543, 11889465, 12525535, 12925777 and 17 more]; AGPAT4 [PMID 1531127, 9212163, 9461603, 10548543, 11889465, 12525535 and 14 more]; AGPAT5 [PMID 1531127, 9212163, 9461603, 10548543, 11889465, 12525535 and 15 more]; AGPS [PMID 8186247]; ALAS1 [PMID 2095458, 2263504, 9784915, 10479480, 10675551, 11707336]; ALAS2 [PMID 2095458, 2263504, 9784915, 10479480, 10675551, 11707336]; AWAT1; AWAT2 [PMID 10548543, 11889465, 12525535, 15220349, 15671038, 16106050 and 6 more]; BAAT [PMID 1531127, 2037576, 8034703, 9153233, 9784915, 10092594 and 25 more]; CERS1 [PMID 9872981, 10548543, 11889465, 12525535, 16100120, 16793762 and 13 more]; CERS2 [PMID 10548543, 11889465, 12525535, 16100120, 16793762, 17379924 and 13 more].
ACSL3 catalyses a step that follows the step catalysed by CERS3 [PMID 10548543, 11889465, 12525535, 16100120, 16793762, 17379924 and 13 more]; CERS4 [PMID 10548543, 11889465, 12525535, 12912983, 16100120, 16793762 and 13 more]; CERS5 [PMID 10548543, 11889465, 12525535, 16100120, 16793762, 17379924 and 12 more]; CERS6 [PMID 10548543, 11889465, 12525535, 15823095, 16100120, 16793762 and 14 more]; CHAT [PMID 1339386, 1531127, 10548543, 10861222, 11889465, 12525535 and 5 more]; CLYBL [PMID 24334609]; COASY [PMID 1531127, 10548543, 11889465, 11923312, 11994049, 12525535 and 6 more]; CPT1A [PMID 44, 1531127, 1988962, 3955080, 7551818, 7977144 and 47 more]; CPT1B [PMID 44, 1531127, 1988962, 3955080, 7551818, 7977144 and 46 more]; CPT1C [PMID 44, 1531127, 1988962, 3955080, 7551818, 7977144 and 32 more]; CPT2 [PMID 44, 1528846, 1531127, 1988962, 3955080, 7551818 and 37 more]; CRAT [PMID 3759988, 7654220, 7829107, 9784915, 10479480, 10675551 and 6 more]; CROT [PMID 2005, 7829107, 9784915, 10479480, 10486279, 10675551 and 6 more]; DGAT1 [PMID 1531127, 9756920, 10548543, 11481335, 11672446, 11889465 and 8 more]; DGAT2 [PMID 1531127, 9756920, 10548543, 11481335, 11672446, 11889465 and 8 more]; DLAT [PMID 2198287]; ELOVL1 [PMID 9784915, 10479480, 10548543, 10970790, 11889465, 12371743 and 9 more]; ELOVL2 [PMID 10548543, 11889465, 12371743, 12525535, 17379924, 17681178 and 3 more]; ELOVL4 [PMID 1531127, 10548543, 11138005, 11889465, 12525535, 15189125 and 8 more]; ELOVL5 [PMID 10548543, 10970790, 11889465, 12371743, 12525535, 17379924 and 4 more]; ELOVL6 [PMID 10548543, 11567032, 11889465, 12525535, 17379924, 17681178 and 5 more]; ELOVL7 [PMID 10548543, 11889465, 12525535, 17379924, 17681178, 18003621 and 5 more]; FAR1 [PMID 10548543, 11889465, 12525535, 15220348, 17379924, 17681178 and 2 more]; FAR2 [PMID 10548543, 11889465, 12525535, 15220348, 17379924, 17681178 and 2 more]; FASN [PMID 1531127, 2669958, 7567999, 9759482, 9784915, 10479480 and 17 more].
ACSL3 catalyses a step that follows the step catalysed by GCAT [PMID 2263504, 9784915, 10479480, 10675551, 10712613, 11707336]; GLYAT [PMID 657530, 3707752, 9784915, 10079066, 10479480, 10675551 and 3 more]; GLYATL1; GLYATL2; GNPAT [PMID 1531127, 8186247, 9459311, 9536089, 9784915, 10479480 and 13 more]; GNPNAT1 [PMID 1531127, 10548543, 11889465, 12525535, 15292367, 17379924 and 4 more]; GPAM [PMID 10548543, 11889465, 12525535, 17379924, 17681178, 18003621 and 4 more]; GPAT2 [PMID 10548543, 11889465, 12525535, 17379924, 17681178, 18003621 and 4 more]; GPAT3 [PMID 9212163, 9461603, 10548543, 11889465, 12525535, 15367102 and 12 more]; GPAT4 [PMID 1531127, 9212163, 9461603, 10548543, 11889465, 12525535 and 16 more]; HGSNAT; HIBCH [PMID 1531127, 8824301, 13457352, 15292367]; HMGCR [PMID 1531127, 1967820, 2991281, 6833883, 9784915, 10479480 and 11 more]; HMGCS1 [PMID 1358203, 1531127, 7913309, 10548543, 11889465, 12525535 and 5 more]; HMGCS2 [PMID 1358203, 1531127, 7893153, 9784915, 10479480, 10675551 and 2 more]; KAT2A [PMID 29211711]; LCLAT1 [PMID 9212163, 9461603, 10548543, 11889465, 12525535, 15152008 and 14 more]; LPCAT1 [PMID 9212163, 9461603, 10548543, 11889465, 12525535, 15367102 and 18 more]; LPCAT2 [PMID 10548543, 11889465, 12525535, 16243729, 16704971, 16864775 and 8 more]; LPCAT3 [PMID 10548543, 11889465, 12525535, 16243729, 16704971, 16864775 and 11 more]; LPCAT4 [PMID 9212163, 9461603, 10548543, 11889465, 12525535, 15367102 and 21 more]; LRAT; MBOAT1 [PMID 10548543, 11889465, 12525535, 17379924, 17681178, 18003621 and 7 more]; MBOAT2 [PMID 10548543, 11889465, 12525535, 16243729, 16704971, 16864775 and 11 more]; MBOAT7 [PMID 10548543, 11889465, 12525535, 17379924, 17681178, 18003621 and 3 more].
ACSL3 catalyses a step that follows the step catalysed by MOGAT1 [PMID 1531127, 10548543, 11889465, 12525535, 12618427, 12824082 and 7 more]; MOGAT2 [PMID 1531127, 10548543, 11889465, 12525535, 12618427, 12824082 and 7 more]; MOGAT3 [PMID 10548543, 11889465, 12525535, 12618427, 12824082, 14970677 and 5 more]; NAA20 [PMID 18570629]; NAA25 [PMID 18570629]; NAGS [PMID 7126172, 8898873, 9784915, 10479480, 10675551, 11707336 and 2 more]; NAT1 [PMID 9024171, 10548543, 11889465, 12525535, 17379924, 17681178 and 3 more]; NAT2 [PMID 9024171, 10548543, 11889465, 12525535, 17379924, 17681178 and 3 more]; NAT8; NMT1 [PMID 3006923, 7797518, 8124721, 8151761, 9353336, 9506952 and 8 more]; NMT2 [PMID 1548743, 3006923, 9353336, 9506952, 10548543, 11527981 and 7 more]; SAT1 [PMID 1531127, 1985966, 7873553, 8360194, 10548543, 11889465 and 8 more]; SAT2 [PMID 1531127, 12803540, 15292367]; SOAT1 [PMID 1531127, 8049197, 8407899, 9020103, 9756920, 9784915 and 15 more]; SOAT2 [PMID 1531127, 8049197, 8407899, 9756920, 10438503, 10548543 and 10 more]; SPTLC1 [PMID 1531127, 9363775, 10548543, 10722674, 11889465, 12525535 and 16 more]; SPTLC2 [PMID 1531127, 9363775, 10548543, 10722674, 11889465, 12525535 and 16 more]; SPTLC3 [PMID 9363775, 10548543, 10722674, 11889465, 12525535, 17023427 and 14 more]; SPTSSA [PMID 9363775, 10548543, 10722674, 11889465, 12525535, 17023427 and 14 more].
ACSL3 catalyses a step that precedes the step catalysed by AK1 [PMID 1531127, 15292367]; AK2 [PMID 195572, 5484814, 6182143, 8843353, 9434148, 9784915 and 11 more]; AK3 [PMID 9784915, 10479480, 10675551, 11485571, 11707336]; AK4; AK5 [PMID 1531127, 9434148, 10215863, 15292367]; AK7 [PMID 1531127, 15292367]; AK8; AMPD1 [PMID 1400401, 1429593, 1531127, 2345176, 9857047, 10548543 and 7 more]; AMPD2 [PMID 1400401, 1429593, 1531127, 2345176, 7646062, 9857047 and 9 more]; AMPD3 [PMID 1400401, 1429593, 1531127, 2345176, 9857047, 10548543 and 7 more]; AWAT1; AWAT2 [PMID 10548543, 15220349, 15671038, 16106050, 17379924, 17681178 and 3 more]; FAR1 [PMID 10548543, 15220348, 17379924, 17681178, 28193492]; FAR2 [PMID 10548543, 15220348, 17379924, 17681178, 28193492]; GNPAT [PMID 9536089]; NT5C1A [PMID 8967393, 11133996]; NT5C1B [PMID 10548543, 11690631, 11889465, 12525535, 12750059, 17379924 and 3 more]; NT5C2 [PMID 1531127, 11133996, 15292367]; NT5C3A; NT5E; SOAT1 [PMID 9020103, 9857049]; SOAT2 [PMID 9756920].